Organism: Campylobacter jejuni subsp. jejuni serotype O:6 (strain 81116 / NCTC 11828)

Member: 2-dehydro-3-deoxyphosphooctonate aldolase, gene kdsA (C8J_0359), UniProt A8FKH1, EC 2.5.1.55
  D-arabinose 5-phosphate + phosphoenolpyruvate + H2O = 3-deoxy-alpha-D-manno-2-octulosonate-8-phosphate + phosphate [RHEA:14053]
  Location: Cytoplasm
  Evidence for the pathway: by sequence model

Pathway: lipopolysaccharide biosynthesis (bacterial outer membrane biogenesis) in Campylobacter jejuni subsp. jejuni serotype O:6 (strain 81116 / NCTC 11828).
